MNXR186419: reaction in the MetaNetX namespace

Reaction: CPD-18195 (MNXM1091484) + NAD(P)H (MNXM162231) = NAD(P) (MNXM137) + 6-O-demethylfusarubinaldehyde (MNXM164376) + ACP (MNXM740696) + 2 H2O (WATER)
Not balanced or not checked.

The same reaction in each source database:
- ModelSEED rxn45650: H+ + NADH-P-OR-NOP + CPD-18195 = 2 H2O + ACP + NAD-P-OR-NOP + 3-acetonyl-1,6,8-trihydroxy-2-naphthaldehyde
